# Malignant tumor of colon
Organism: Homo sapiens
Source: DisGeNet, disease

Members (147):
A2M, ACTA2, ACTG2, ALDH1B1, ALOX5, APC, ASCL2, ATP7A, AXIN2, BAK1, BAP1, BAX, BCL2, BECN1, BIRC5, BRAF, BRD4, CACNA2D1, CBR1, CCL20, CCND1, CCND2, CDKN1A, CHEK2, CKM, CP, CRYAB, CTNNB1, CXCL10, CYP26A1, DEFA5, DMBT1, DNMT1, DPYD, EGFR, EIF3I, EOMES, ERBB2, F5, FBP1, FOLR1, FZD2, GAP43, GAST, GCG, GSTM5, GUCY1A1, HES1, HMGCS2, HSPA2
HSPB1, ICAM1, ID3, IFNG, IGF2, IGFBP1, IL1B, IL1RN, IL32, ITGA7, ITIH4, JUN, KCNH2, KDM1A, KDM5B, KRAS, LEF1, LEP, LGR5, LPL, LRG1, LTF, MAOB, MAP2K3, MAP2K6, MCM2, MECOM, MEP1A, MKI67, MLH1, MMP12, MMP7, MMP9, MTHFR, MUTYH, MYC, NDRG2, NFKB1, NOS2, NOTCH1, NOX1, NOX4, ODC1, OXT, PARP4, PCNA, PCP4, PLCB1, POLB, PPARG
PRKN, PROM1, PTGS2, PTP4A3, PTPN12, PTPRJ, RAD54B, RCOR1, RECK, RELA, RFC1, RHOJ, RNF34, S100A4, S100A9, SERPINB5, SERTAD1, SH3KBP1, SLC16A1, SLC19A1, SLC22A1, SLC2A1, SLC5A8, SLCO1B3, SOD2, SPARC, SRC, STAT3, SULT1A1, TAGLN, TCF19, TCF7L2, TGFBR2, TNF, TNFRSF10A, TNFRSF9, TNFSF10, TP53, TP63, TPM3, TYMP, TYMS, UMPS, VEGFA, WT1, XAF1, YBX1